Curated chemical-gene interactions, Comparative Toxicogenomics Database
Organism: Rattus norvegicus

The compound results in decreased expression of protein:
- Vegfc (PMID 20625077)

Interactions in context:
- SLC12A3 protein results in increased susceptibility to the compound (PMID 18480177)

Compound: Bendroflumethiazide (MeSH D001539)
